Tamibarotene (JAN/USAN/INN)
KEGG drug D01418
Also called: Am 80; Amnoid (TN)

## Properties
  Formula: C22H25NO3
  Exact mass: 351.1834
  Mol weight: 351.44

## Efficacy
  Antineoplastic, Retinoic acid receptor (RAR) agonist

## Targets
  NR1B1 (RARA)

## Metabolism
  Enzyme: CYP3A4

## Class
  Metabolizing enzyme substrate
  DG01633  CYP3A/CYP3A4 substrate
  DG02913  CYP3A4 substrate

## Classification
  Therapeutic category of drugs in Japan > 4  Agents affecting cellular function > 42  Antineoplastics > 429  Miscellaneous > 4291  Other Antitumors
  Drug groups > Metabolizing enzyme substrate > DG01633  CYP3A/CYP3A4 substrate > DG02913  CYP3A4 substrate
  Target-based classification of drugs > Nuclear receptors > Thyroid hormone like receptors > Retinoic acid receptor (RAR) > NR1B1 (RARA)
  New drug approvals in Japan [br08318.html] > Drugs with new active ingredients
  New drug approvals in the USA, Europe and Japan [br08328.html] > Approval dates by FDA, EMA and PMDA
  Drug metabolizing enzymes and transporters [br08309.html] > Drug metabolizing enzymes

## Comment
  Treatment of acute promyelocytic leukemia
  Same as: C12864
  Therapeutic category: 4291
  Product: D01418<JP>

## Cross-references
  CAS: 94497-51-5
  PubChem: 7848481
  ChEBI: 32181
  PDB-CCD: A80[PDBj]
  LigandBox: D01418
  J-GLOBAL: J227.635F
